Pathway figure: Role of the FGF/FGFR signaling pathway in the development and progression of HCC
Paper: Emerging roles of FGF signaling in hepatocellular carcinoma. Nana Zheng, et al. Transl Cancer Res. 2016 Feb;5(1):1-6. PMC4876964, F1
Automatic matches of the figure's words to Homo sapiens gene names (unchecked): PRKCI, MAPK9, MAPK1, MAPK11, FGFRL1, MAPK14, PRKCA, MAPK10, MAPK8, PRKD3, PRKCH, FGF16, PRKCE, PIK3CA, PIK3CB, PIK3CD, MAPK3, PIK3R3, HRAS, KRAS, PRKCB, MAPK13, PRKCG, FGF17, FGF6, FGF7, FGF8, PRKCQ, PRKCZ, PLCG1, PLCG2, AKT3, AKT1, FGF21, PRKCD, FGF4, FGF5, PIK3R6, PIK3R5, FGF19, FGFR1, FGFR3, FGFR2, FGFR4, FGF12, FGF13, AKT2, FGF1, FGF2, MAPK12, FGF18, FGF10, PIK3R4, FGF22, FGF9, FGF14, PIK3CG, FGF11, FGF3, FGF23, FGF20, NRAS

Caption: Role of the FGF/FGFR signaling pathway in the development and progression of HCC. FGF signaling pathway governs multiple cellular processes including cell proliferation, differentiation, apoptosis, drug resistance, migration and invasion. FGF/FGFR exerts its physiological function through governing its downstream targets. The chemical inhibitors of FGF/FGFR, antibodies, miRNAs, and natural agents could inactivate FGF signaling pathway. Thus, FGF/FGFR could be explored as potential drug targets for the treatment of HCC patients. FGF, fibroblast growth factor; HCC, hepatocellular carcinoma.
